BHMT2 (Homo sapiens): relations recorded in Comparative Toxicogenomics Database
This database curates links between chemicals and genes. Its gene-to-gene pairs are inferred by rule, often only because both genes are linked to the same chemical, so the cited papers may not show a direct effect.

BHMT2 controls consumption of Methylmethionine sulfonium salt [PMID 18230605].
BHMT2 has its expression controlled by INS [PMID 28628672]; PPARA [PMID 19710929].
BHMT2 is affected by 3-isobutyl-1-methyl-7H-xanthine [PMID 28628672]; 4,4'-sulfonyldiphenol [PMID 28628672]; L-methionine [PMID 18230605]; S-Adenosyl-L-methionine [PMID 18230605]; aflatoxin B1 [PMID 20106945, 27153756]; benzo[a]pyrene [PMID 19770486, 20106945, 21632981, 26238291, 27901495, 32234424]; bis(2-ethylhexyl) phthalate [PMID 31163220]; bisphenol A [PMID 27685785, 34947998]; copper(II) sulfate [PMID 19549813]; cyclosporin A [PMID 19770486, 20106945, 25562108]; dexamethasone [PMID 28628672]; ethylparaben [PMID 37690743]; indometacin [PMID 28628672]; paracetamol [PMID 26690555, 29067470]; pirinixic acid [PMID 19710929]; quercetin [PMID 21632981]; silicon dioxide [PMID 23806026, 25895662]; sodium arsenite [PMID 25493608]; testosterone enanthate [PMID 17440010]; valproic acid [PMID 29501571].